Reaction class: C8x-C8y:*-C1b:C8y+N4x-C8y+N4x
KEGG reaction class RC03129 (atom-type changes at the reaction centre, the different atoms and the matched atoms)

[Substrate-product pairs]
- Tryprostatin B / Brevianamide F

[Reactions]
- Dimethylallyl diphosphate + Brevianamide F <=> Diphosphate + Tryprostatin B (R10340)

[Pathways]
- Staurosporine biosynthesis (rn00404)
- Metabolic pathways (rn01100)
- Biosynthesis of secondary metabolites (rn01110)

[Orthologs]
- tryprostatin B synthase [EC:2.5.1.106] (K14132)
